2 (2E,6E,10E)-geranylgeranyl diphosphate + NADH + H(+) = all-trans-lycopaoctaene + 2 diphosphate + NAD(+)
Rhea reaction RHEA:58936

Left side:
- 2 x (2E,6E,10E)-geranylgeranyl diphosphate [2-trans,6-trans,10-trans-geranylgeranyl diphosphate(3−)]: CHEBI:58756; formula C20H33O7P2, charge -3; SMILES CC(C)=CCC/C(C)=C/CC/C(C)=C/CC/C(C)=C/COP(=O)([O-])OP(=O)([O-])[O-]
- NADH [NADH(2−)]: CHEBI:57945; formula C21H27N7O14P2, charge -2; SMILES NC(=O)C1=CN([C@@H]2O[C@H](COP(=O)([O-])OP(=O)([O-])OC[C@H]3O[C@@H](n4cnc5c(N)ncnc54)[C@H](O)[C@@H]3O)[C@@H](O)[C@H]2O)C=CC1
- H(+) [hydron]: CHEBI:15378; formula H, charge 1; SMILES [H+]
Right side:
- all-trans-lycopaoctaene [lycopaoctaene]: CHEBI:142538; formula C40H66, charge 0; SMILES CC(C)=CCC/C(C)=C/CC/C(C)=C/CC/C(C)=C/CC/C=C(\C)CC/C=C(\C)CC/C=C(\C)CCC=C(C)C
- NAD(+) [NAD(1−)]: CHEBI:57540; formula C21H26N7O14P2, charge -1; SMILES NC(=O)c1ccc[n+]([C@@H]2O[C@H](COP(=O)([O-])OP(=O)([O-])OC[C@H]3O[C@@H](n4cnc5c(N)ncnc54)[C@H](O)[C@@H]3O)[C@@H](O)[C@H]2O)c1
- 2 x diphosphate [diphosphate(3−)]: CHEBI:33019; formula HO7P2, charge -3; SMILES O=P([O-])([O-])OP(=O)([O-])O
Reaction SMILES (left to right): CC(C)=CCC/C(C)=C/CC/C(C)=C/CC/C(C)=C/COP(=O)([O-])OP(=O)([O-])[O-].CC(C)=CCC/C(C)=C/CC/C(C)=C/CC/C(C)=C/COP(=O)([O-])OP(=O)([O-])[O-].NC(=O)C1=CN([C@@H]2O[C@H](COP(=O)([O-])OP(=O)([O-])OC[C@H]3O[C@@H](N4C=NC5=C4N=CN=C5N)[C@H](O)[C@@H]3O)[C@@H](O)[C@H]2O)C=CC1.[H+]>>CC(C)=CCC/C(C)=C/CC/C(C)=C/CC/C(C)=C/CC/C=C(\C)CC/C=C(\C)CC/C=C(\C)CCC=C(C)C.O=P([O-])([O-])OP(=O)([O-])O.O=P([O-])([O-])OP(=O)([O-])O.NC(=O)C1=CC=C[N+]([C@@H]2O[C@H](COP(=O)([O-])OP(=O)([O-])OC[C@H]3O[C@@H](N4C=NC5=C4N=CN=C5N)[C@H](O)[C@@H]3O)[C@@H](O)[C@H]2O)=C1
Status: approved, chemically balanced.
Comment: Multi-step reaction: RHEA:22296 and RHEA:58940

Literature: PMID:27050299
